ACOT2: pathway-derived functional interactions
Reactome functional interaction network. Organism: Homo sapiens.

ACOT2 is functionally linked, without direction, to [same complex, shared input] CLPP, CLPX, LONP1, PEX10, PEX12, PEX13, PEX14, PEX2, PEX5.